E2F4 (Homo sapiens): relations recorded in Comparative Toxicogenomics Database
Gene-to-gene relations here were derived automatically, often by joining two papers through a shared chemical. They need not mean that one gene acts on the other.

E2F4 controls expression of MAP1LC3B [PMID 20479004].
E2F4 has its expression controlled by PIN1 [PMID 20479004].
E2F4 has its state changed by CDKN1A [PMID 7797074, 9144196, 11157749, 11884610, 27129209]; CYP2A6 [PMID 11376561, 16862215, 18212800, 27129209]; IFNA1 [PMID 16568373, 27129209]; IFNA13 [PMID 16568373, 27129209]; IFNG [PMID 16568373, 27129209]; TGFB1 [PMID 12417722]; TNFSF10 [PMID 11750847, 27129209]; TP53 [PMID 27129209].
E2F4 is affected by 17beta-estradiol [PMID 21826169, 31614463, 32145629]; 2-(2-amino-3-methoxyphenyl)chromen-4-one [PMID 20479004]; 3,3',4,4',5-pentachlorobiphenyl [PMID 21703328]; 5-fluorouracil [PMID 27129209, 34151400]; Aflatoxin B2 alpha [PMID 30157460]; Arsenic Trioxide [PMID 20458559, 29633893]; Copper [PMID 30911355]; Glyphosate [PMID 31295307]; Nicotine [PMID 16862215]; Rosiglitazone [PMID 16505226]; Selenium [PMID 19244175]; afimoxifene [PMID 21233418]; aflatoxin B1 [PMID 27153756]; all-trans-retinoic acid [PMID 17218384]; benzo[a]pyrene [PMID 27901495, 30157460]; benzo[e]pyrene [PMID 30157460]; bisphenol A [PMID 21786754, 21826169]; cadmium atom [PMID 35301059]; caffeine [PMID 35688186]; chelator [PMID 30911355]; cylindrospermopsin [PMID 23726867]; cypermethrin [PMID 36063984]; diazinon [PMID 22964155]; dibutyl phthalate [PMID 36828243]; doxorubicin [PMID 29803840].
E2F4 is affected by estrogen [PMID 21233418]; eugenol [PMID 15574415]; genistein [PMID 22228119]; juglone [PMID 20479004]; lead(0) [PMID 28903495]; metformin [PMID 29309887]; methapyrilene [PMID 30157460]; paclitaxel [PMID 29309887]; phorbol 13-acetate 12-myristate [PMID 20479004]; silicon dioxide [PMID 34973136]; silver(1+) nitrate [PMID 22831968]; sirolimus [PMID 12417722]; sodium arsenite [PMID 34032870]; sunitinib [PMID 31533062]; valproic acid [PMID 20585447, 22580532, 25979313, 29154799].
E2F4 is in a complex with CDC25A; CDC6; CDK2; RBL1 [PMID 12096339, 12150994, 14681455, 23842645, 35082292]; RBL2 [PMID 12096339, 12789259, 14681455, 17671431, 23842645, 35082292]; UBE2C.